Kinetic measurements of one enzymatic reaction
Ochrobactrum anthropi: D-stereospecific aminopeptidase (EC 3.4.11.19), dap (Q9ZBA9). Source: Properties of a novel D-stereospecific aminopeptidase from Ochrobactrum anthropi (PMID 2760064).
  - forward direction; pH 8, 30 °C; concentration(D-Alanyl-D-alanyl-D-alanine) 0 to 0.1 M, Vmax 0.01443 katal g^-1, Km(D-Alanyl-D-alanyl-D-alanine) 0.00057 M

Reaction: H2O + D-Alanyl-D-alanyl-D-alanine <-> D-Alanine + D-Alanyl-D-alanine (SABIO-RK)